# Naphazoline
KEGG drug group DG01032

Class
- Cardiovascular agent
- DG01456  Adrenergic receptor agonist
- DG01450  alpha-Adrenergic receptor agonist
- DG01448  alpha1-Adrenergic receptor agonist

Members
- D08253  Naphazoline (INN)
- D00743  Naphazoline hydrochloride (JP18/USP)
- D01021  Naphazoline nitrate (JP18)  <JP>

Comment
- ATC code: R01AA08 R01AB02 S01GA01
